MNXR181895: aldehyde dehydrogenase [NAD(P)+]

Reaction: NADP(+) (MNXM5) + dehydroabietadienal (MNXM734770) + H2O (WATER) = NADPH (MNXM738702) + all-cis-8,11,14,17-icosatetraenoic acid (MNXM8573)
Not balanced or not checked.
Compounds:
- NADP(+) (MNXM5; chebi:58349), C21H25N7O17P3, charge -3, SMILES NC(=O)C1=CC=C[N+]([C@@H]2O[C@H](COP(=O)([O-])OP(=O)([O-])OC[C@H]3O[C@@H](N4C=NC5=C4N=CN=C5N)[C@H](OP(=O)([O-])[O-])[C@@H]3O)[C@@H](O)[C@H]2O)=C1
- dehydroabietadienal (MNXM734770; metacycM:CPD-8724), C20H28O, charge 0, SMILES CC(C)C1=CC=C2C(=C1)CCC1[C@](C)(C=O)CCC[C@]21C
- H2O (WATER; mnx:WATER), H2O, charge 0, SMILES [H]O[H]
- NADPH (MNXM738702; chebi:57783), C21H26N7O17P3, charge -4, SMILES NC(=O)C1=CN([C@@H]2O[C@H](COP(=O)([O-])OP(=O)([O-])OC[C@H]3O[C@@H](N4C=NC5=C4N=CN=C5N)[C@H](OP(=O)([O-])[O-])[C@@H]3O)[C@@H](O)[C@H]2O)C=CC1
- all-cis-8,11,14,17-icosatetraenoic acid (MNXM8573; chebi:71488), C20H32O2, charge 0, SMILES CC/C=C\C/C=C\C/C=C\C/C=C\CCCCCCC(=O)O
EC numbers: 1.2.1.5 (aldehyde dehydrogenase [NAD(P)(+)])

The same reaction in each source database:
- ModelSEED rxn36584 (aldehyde dehydrogenase [NAD(P)+]; ALDEHYDE-DEHYDROGENASE-NADORNOP+-RXN.c.metaexp.CPD-8121_CPD-8724_NADP_NADPH; ALDH; aldehyde:NAD(P)+ oxidoreductase): H2O + NADP + 2 H+ + dehydroabietadienal = NADPH + eicosatetraenoate
